Organism: Saccharolobus islandicus (strain Y.N.15.51 / Yellowstone #2) (Sulfolobus islandicus)

Sub-pathway: L-histidine from 5-phospho-alpha-D-ribose 1-diphosphate
Step 2 of 9: Phosphoribosyl-ATP pyrophosphatase, gene hisE (YN1551_1298), UniProt C3NGY3, EC 3.6.1.31
  1-(5-phospho-beta-D-ribosyl)-ATP + H2O = 1-(5-phospho-beta-D-ribosyl)-5'-AMP + diphosphate + H(+) [RHEA:22828]
  Location: Cytoplasm
  Evidence for the pathway: by sequence model
Step 6 of 9: Imidazoleglycerol-phosphate dehydratase, gene hisB (YN1551_1295), UniProt C3NGY0, EC 4.2.1.19
  D-erythro-1-(imidazol-4-yl)glycerol 3-phosphate = 3-(imidazol-4-yl)-2-oxopropyl phosphate + H2O [RHEA:11040]
  Location: Cytoplasm
  Evidence for the pathway: by sequence model

Pathway: L-histidine biosynthesis (amino-acid biosynthesis) in Saccharolobus islandicus (strain Y.N.15.51 / Yellowstone #2) (Sulfolobus islandicus).
